EC 6.3.2.2: glutamate-cysteine ligase (BRENDA) (part 11 of 12)
Reaction: ATP + L-glutamate + L-cysteine = ADP + phosphate + gamma-L-glutamyl-L-cysteine

Protein in Xenopus laevis: studied in [Davis 1973]
Reaction and mechanism in Xenopus laevis: ATP + L-glutamate + L-cysteine = ADP + phosphate + gamma-L-glutamyl-L-cysteine (bi bi uni uni ping pong mechanism, with glutamyl-enzyme as intermediate before the addition of cys and the release of gamma-glutamylcysteine) [Davis 1973]
Substrates and products in Xenopus laevis: ATP + L-Glu + L-Cys -> ADP + phosphate + gamma-L-Glu-L-Cys [Davis 1973]
Activators (+) in Xenopus laevis: Gly (no effect) [Davis 1973]
Inhibitors (-) in Xenopus laevis: glutathione (GSSG inhibits, GSH has no inhibitory effect) [Davis 1973]; K+ [Davis 1973]; NAD+ [Davis 1973]; NADH [Davis 1973]; NADP+ [Davis 1973]; NADPH [Davis 1973]
Source tissue in Xenopus laevis: liver [Davis 1973]
pH optimum in Xenopus laevis: 7.7 [Davis 1973]
Storage in Xenopus laevis: 4°C, or in the frozen state, 25-30% loss of activity [Davis 1973]

Protein in Schizosaccharomyces pombe: studied in [Mutoh 1995]; gcs1 (Q09768) [Griffith 1999]
Natural substrates and products in Schizosaccharomyces pombe: ATP + L-Glu + L-Cys => ADP + phosphate + gamma-L-Glu-L-Cys (rate limiting and first step in glutathione biosynthesis, GSH metabolism, overview) [Griffith 1999]
Substrates and products in Schizosaccharomyces pombe: ATP + L-Glu + L-Cys -> ADP + phosphate + gamma-L-Glu-L-Cys [Mutoh 1995]; ATP + L-Glu + L-Cys => ADP + phosphate + gamma-L-Glu-L-Cys [Griffith 1999]
Cofactors in Schizosaccharomyces pombe: ATP [Griffith 1999]
Inhibitors (-) in Schizosaccharomyces pombe: buthionine sulfoximine [Griffith 1999]
Subunits in Schizosaccharomyces pombe: x * 71400, catalytic subunit [Griffith 1999]
Molecular weight in Schizosaccharomyces pombe: 71400 Da (x * 71400, catalytic subunit) [Griffith 1999]
Cloning in Schizosaccharomyces pombe: nucleotide sequence is highly homologous to those of the enzymes of human liver, rat kidney and Saccharomyces cerevisiae [Mutoh 1995]; DNA sequence determination and analysis, gene Gsc1, expression in and functional complementation of an enzyme-deficient mutant strain [Griffith 1999]
Names used in Schizosaccharomyces pombe: gamma-GCS [Griffith 1999]; gamma-Glutamylcysteine synthetase [Griffith 1999]

Protein in Anas platyrhynchos: mallard duck [Wu 2008]
Natural substrates and products in Anas platyrhynchos: ATP + L-glutamate + L-cysteine -> ADP + phosphate + gamma-L-glutamyl-L-cysteine (rate-limiting enzyme in glutathione biosynthesis) [Wu 2008]
Substrates and products in Anas platyrhynchos: ATP + L-glutamate + L-cysteine -> ADP + phosphate + gamma-L-glutamyl-L-cysteine [Wu 2008]
Cofactors in Anas platyrhynchos: ATP [Wu 2008]
Metals and ions in Anas platyrhynchos: Mg2+ [Wu 2008]
Activators (+) in Anas platyrhynchos: L-cysteine (varying glutamic acid concentrations from 5 to 80 mM do not affect GCL activities markedly, whereas cysteine concentrations from 2.5 to 40 mM influence GCL activities substantially in a tissue-dependent manner, about 20 mM L-Cys is optimal in the different tissue, overview. After subacute exposure, low doses increases GCL activity and GSH content in liver by 48.3% and 54.4%, respectively. High doses reduce GCL activities significantly in liver and kidney to 31.2% and 43.0% of the control, respectively) [Wu 2008]
Inhibitors (-) in Anas platyrhynchos: L-cysteine (varying glutamic acid concentrations from 5 to 80 mM do not affect GCL activities markedly, whereas cysteine concentrations from 2.5 to 40 mM influence GCL activities substantially in a tissue-dependent manner, about 20 mM L-Cys is optimal in the different tissue, overview. After subacute exposure, low doses increases GCL activity and GSH content in liver by 48.3% and 54.4%, respectively. High doses reduce GCL activities significantly in liver and kidney to 31.2% and 43.0% of the control, respectively) [Wu 2008]
Source tissue in Anas platyrhynchos: brain [Wu 2008]; heart [Wu 2008]; kidney [Wu 2008]; liver [Wu 2008]
Names used in Anas platyrhynchos: GCL [Wu 2008]; glutamate cysteine ligase [Wu 2008]

Protein in Leishmania tarentolae: LtaPh_1816400 (P90557) [Griffith 1999]
Reaction and mechanism in Leishmania tarentolae: ATP + L-glutamate + L-cysteine = ADP + phosphate + gamma-L-glutamyl-L-cysteine (no conserved cysteine residue in the active site) [Griffith 1999]
Natural substrates and products in Leishmania tarentolae: ATP + L-Glu + L-Cys => ADP + phosphate + gamma-L-Glu-L-Cys (rate limiting and first step in glutathione biosynthesis, GSH metabolism, overview) [Griffith 1999]
Substrates and products in Leishmania tarentolae: ATP + L-Glu + L-Cys => ADP + phosphate + gamma-L-Glu-L-Cys [Griffith 1999]
Cofactors in Leishmania tarentolae: ATP [Griffith 1999]
Inhibitors (-) in Leishmania tarentolae: buthionine sulfoximine [Griffith 1999]
Subunits in Leishmania tarentolae: monomer (1 * 78100, catalytic unit) [Griffith 1999]; the recombinant heavy subunit contains a 55 kDa insert which may function as the small subunit [Griffith 1999]
Molecular weight in Leishmania tarentolae: 78100 Da (1 * 78100, catalytic unit) [Griffith 1999]
Cloning in Leishmania tarentolae: DNA sequence determination and analysis [Griffith 1999]
Names used in Leishmania tarentolae: gamma-GCS [Griffith 1999]; gamma-Glutamylcysteine synthetase [Griffith 1999]

Protein in Populus tremula x Populus alba: hybrid, INRA-clone Nr. 717-1-B4 [Gullner 2001]; wild-type and overexpressing gamma-glutamylcysteine synthetase [Hartmann 2004]
Natural substrates and products in Populus tremula x Populus alba: ATP + L-Glu + L-Cys -> ADP + phosphate + gamma-L-Glu-L-Cys (the enzyme is involved in the biosynthesis of GSH, which is used for detoxification of herbicides by the plant) [Gullner 2001]
Substrates and products in Populus tremula x Populus alba: ATP + L-Glu + L-Cys -> ADP + phosphate + gamma-L-Glu-L-Cys [Gullner 2001]
Cofactors in Populus tremula x Populus alba: ATP [Gullner 2001]
Activators (+) in Populus tremula x Populus alba: 2-chloro-N-(2-ethyl-6-methylphenyl)-N-(2-methoxy-1-methylethyl)-acetamide (i.e. metolachlor, a herbicide that decreases the plant growth and and biomass, induction of enzyme expression, enhanced enzyme activity leads to enhanced detoxification activity) [Gullner 2001]; 2-chloro-N-(ethoxymethyl)-N-(2-ethyl-6-methylphenyl)-acetamide (i.e. acetochlor, a herbicide that decreases the plant growth and and biomass, induction of enzyme expression, enhanced enzyme activity leads to enhanced detoxification activity) [Gullner 2001]
Source tissue in Populus tremula x Populus alba: leaf [Gullner 2001, Hartmann 2004]; root [Gullner 2001, Hartmann 2004]; shoot [Gullner 2001]
Variants in Populus tremula x Populus alba: construction of transgenic poplar plants expressing the bacterial enzyme in the cytosol and chloroplasts, transgenic plants show increased enzyme expression and induction, as well as increased detoxification activity and less phytootxic effects by the herbcides, overview [Gullner 2001]
Names used in Populus tremula x Populus alba: gamma-Glutamylcysteine synthetase [Gullner 2001]

Protein in Cricetulus griseus: G3HIY9, G3IG96 (genes I79_010621 and I79_022778 encoding catalytic and regulatory subunits) [Orellana 2017]
Function in Cricetulus griseus: malfunction (overexpression of subunit Gclc-X2 leads to upregulation of the proteins Abcf1, Fkbp4, and Eif3h, as well as to downregulation of protein Lamb1. There is no significant difference in growth rate during exponential phase at 32C between Gclm+ or Gclc-X2+ populations and the wild-type population. A higher cell proliferation observed in the Gclc overexpressing population. Gclc-X2 but not Gclm overexpression increases Gcl activity) [Orellana 2017]; metabolism (the enzyme catalyzes the first step in the glutathione biosynthesis) [Orellana 2017]
Variants in Cricetulus griseus: overexpression of subunit Gclc-X2 leads to upregulation of the proteins Abcf1, Fkbp4, and Eif3h, as well as to downregulation of protein Lamb1. There is no significant difference in growth rate during exponential phase at 32C between Gclm+ or Gclc-X2+ populations and the wild-type population. A higher cell proliferation observed in the Gclc overexpressing population [Orellana 2017]
Cloning in Cricetulus griseus: genes I79_010621 or Gclc and I79_022778 or Gclm, DNA and amino acid sequence determination and analysis, sequence comparisons, quantitative RT-PCR expression analysis of recombinant and wild-type enzyme subunits, determination of isozyme Gclc-X2 lacking the first 5 amino acids compared to isozymes Gclc-X0 and Gclc-X1, recombinant overexpression of the enzyme subunits in a CHO-T cell line Epi-CHO, derived from CHO-K1 cells. Gclc-X2 but not Gclm overexpression increases Gcl activity [Orellana 2017]
Names used in Cricetulus griseus: GCL [Orellana 2017]; GCLC [Orellana 2017]; Gclc-X2 [Orellana 2017]; GCLM [Orellana 2017]; I79_022778 [Orellana 2017]

Protein in Exaiptasia diaphana: GCLC (B2ZG39) (symbiotic sea anemone, genes gclC and gclM encoding the catalytic and the modifier subunits of the enzyme) [Sunagawa 2008]
Natural substrates and products in Exaiptasia diaphana: ATP + L-glutamate + L-cysteine -> ADP + phosphate + gamma-L-glutamyl-L-cysteine (rate-limiting step in glutathione biosynthesis) [Sunagawa 2008]; hyperthermal stress triggers adaptive increases in intracellular GSH biosynthesis in cnidarians as a protective response to oxidative/nitrosative stress, overview [Sunagawa 2008]
Substrates and products in Exaiptasia diaphana: ATP + L-glutamate + L-cysteine -> ADP + phosphate + gamma-L-glutamyl-L-cysteine [Sunagawa 2008]
Cofactors in Exaiptasia diaphana: ATP [Sunagawa 2008]
Metals and ions in Exaiptasia diaphana: Mg2+ [Sunagawa 2008]
Activators (+) in Exaiptasia diaphana: both GCLC gene expression and total GSH levels increase 4 and 1.5fold, respectively, in response to hyperthermal stress, overview [Sunagawa 2008]
Cloning in Exaiptasia diaphana: gene gclC encoding the catalytic subunit, DNA and amino acid sequence determination and analysis, quantitative expression analysis [Sunagawa 2008]
Names used in Exaiptasia diaphana: GCL [Sunagawa 2008]

Protein in Acidithiobacillus ferrooxidans: gshA (Q56277) [Griffith 1999]
Natural substrates and products in Acidithiobacillus ferrooxidans: ATP + L-Glu + L-Cys => ADP + phosphate + gamma-L-Glu-L-Cys (rate limiting and first step in glutathione biosynthesis, GSH metabolism, overview) [Griffith 1999]
Substrates and products in Acidithiobacillus ferrooxidans: ATP + L-Glu + L-Cys => ADP + phosphate + gamma-L-Glu-L-Cys [Griffith 1999]
Cofactors in Acidithiobacillus ferrooxidans: ATP [Griffith 1999]
Subunits in Acidithiobacillus ferrooxidans: x * 49300, catalytic subunit [Griffith 1999]
Molecular weight in Acidithiobacillus ferrooxidans: 49300 Da (x * 49300, catalytic subunit) [Griffith 1999]
Names used in Acidithiobacillus ferrooxidans: gamma-GCS [Griffith 1999]; gamma-Glutamylcysteine synthetase [Griffith 1999]

Protein in Xenopus sp.: studied in [Griffith 1999]
Natural substrates and products in Xenopus sp.: ATP + L-Glu + L-Cys => ADP + phosphate + gamma-L-Glu-L-Cys (rate limiting and first step in glutathione biosynthesis, GSH metabolism, overview) [Griffith 1999]
Substrates and products in Xenopus sp.: ATP + L-Glu + L-Cys => ADP + phosphate + gamma-L-Glu-L-Cys [Griffith 1999]
Cofactors in Xenopus sp.: ATP [Griffith 1999]
Source tissue in Xenopus sp.: liver [Griffith 1999]
Purification in Xenopus sp.: from liver [Griffith 1999]
Names used in Xenopus sp.: gamma-GCS [Griffith 1999]; gamma-Glutamylcysteine synthetase [Griffith 1999]

Protein in Escherichia coli B / ATCC 11303: studied in [Watanabe 1986, Kumagai 1982, Murata 1982, Inoue 1993]; B [Hibi 2002]
Natural substrates and products in Escherichia coli B / ATCC 11303: ATP + L-Glu + L-Cys -> ADP + phosphate + gamma-L-Glu-L-Cys (catalyzes the biosynthesis of the GSH precursor) [Hibi 2002]
Substrates and products in Escherichia coli B / ATCC 11303: ATP + L-Glu + D-Cys -> ADP + phosphate + gamma-L-Glu-D-Cys [Watanabe 1986]; ATP + L-Glu + L-2-aminobutanoate -> ADP + phosphate + gamma-L-Glu-2-aminobutanoate [Watanabe 1986, Kumagai 1982]; ATP + L-Glu + L-Cys -> ADP + phosphate + gamma-L-Glu-L-Cys [Watanabe 1986, Kumagai 1982, Murata 1982, Inoue 1993, Hibi 2002]; ATP + L-Glu + L-Ser -> ADP + phosphate + gamma-L-Glu-L-Ser [Kumagai 1982]

Protein in Escherichia coli JM109: gshA (P0A6W9) [Kelly 2002]
Natural substrates and products in Escherichia coli JM109: ATP + L-Glu + L-Cys => ADP + phosphate + gamma-L-Glu-L-Cys (first and rate-limiting step in the GSH biosynthesis) [Kelly 2002]
Substrates and products in Escherichia coli JM109: ATP + L-Glu + Gly => ADP + phosphate + gamma-L-Glu-Gly [Kelly 2002]; ATP + L-Glu + L-Cys => ADP + phosphate + gamma-L-Glu-L-Cys [Kelly 2002]; ATP + L-Glu + L-norvaline => ADP + phosphate + gamma-L-Glu-L-norvaline [Kelly 2002]; substrate specificity, poor substrates are beta-glutamate, (R,S)-beta-methyl-DL-glutamate, (R,S)-gamma-methyl-glutamate, L-aspartate, and DL-alpha-aminoadipate [Kelly 2002]

Protein in Arabidopsis sp.: studied in [Parisy 2007]
Natural substrates and products in Arabidopsis sp.: ATP + L-glutamate + L-cysteine -> ADP + phosphate + gamma-L-glutamyl-L-cysteine (the enzyme plays a role in disease resistance in Arabidopsis) [Parisy 2007]
Names used in Arabidopsis sp.: Gamma-ECS [Parisy 2007]; gamma-Glutamylcysteine synthetase [Parisy 2007]; GSH1 [Parisy 2007]; PAD2 [Parisy 2007]

Protein in Pisum sativum: studied in [Hell 1990]
Substrates and products in Pisum sativum: ATP + L-Glu + L-Cys -> ADP + phosphate + gamma-L-Glu-L-Cys [Hell 1990]
Inhibitors (-) in Pisum sativum: methionine sulfoximine [Hell 1990]
Localisation in Pisum sativum: chloroplast [Hell 1990]; cytoplasm [Hell 1990]

Protein in Zea mays: gsh1 (Q8W4W3) [Gomez 2004]
Natural substrates and products in Zea mays: ATP + L-glutamate + L-cysteine -> ADP + phosphate + gamma-L-glutamyl-L-cysteine (chilling stress strongly induces gamm-ECS mRNA) [Gomez 2004]
Substrates and products in Zea mays: ATP + L-glutamate + L-cysteine -> ADP + phosphate + gamma-L-glutamyl-L-cysteine [Gomez 2004]
Source tissue in Zea mays: leaf (under optimal conditions found in bundle sheath and mesophyll cells, chilling stress strongly induces gamma-ECS mRNA) [Gomez 2004]
Names used in Zea mays: Gamma-ECS [Gomez 2004]

Protein in Streptococcus thermophilus SIIM B218: D4N891 (bifunctional glutamate-cysteine ligase and glutathione synthetase) [Li 2011]; D4N891 [Jiang 2016, Wang 2016]
Natural substrates and products in Streptococcus thermophilus SIIM B218: ATP + L-glutamate + L-cysteine -> ADP + phosphate + gamma-L-glutamyl-L-cysteine [Jiang 2016, Wang 2016]; the bifunctional enzyme GshF exhibits the activities of glutamate-cyseteine ligase, EC 6.3.2.2, and glutathione synthetase, EC 6.3.2.3 [Wang 2016]
Substrates and products in Streptococcus thermophilus SIIM B218: the bifunctiona enzyme also catalyzes the reaction of EC 6.3.2.3, gltathione synthetase [Jiang 2016]

Protein in Escherichia coli Crooks / Escherichia coli FKU-1 / Escherichia coli FKU-3 / Escherichia coli FKU-8 / Escherichia coli K-10 / Escherichia coli S-96: studied in [Kumagai 1982]
Substrates and products in Escherichia coli Crooks / Escherichia coli FKU-1 / Escherichia coli FKU-3 / Escherichia coli FKU-8 / Escherichia coli K-10 / Escherichia coli S-96: ATP + L-Glu + L-2-aminobutanoate -> ADP + phosphate + gamma-L-Glu-2-aminobutanoate [Kumagai 1982]; ATP + L-Glu + L-Cys -> ADP + phosphate + gamma-L-Glu-L-Cys [Kumagai 1982]; ATP + L-Glu + L-Ser -> ADP + phosphate + gamma-L-Glu-L-Ser [Kumagai 1982]

Protein in Spinacia oleracea: studied in [Hell 1990]
Substrates and products in Spinacia oleracea: ATP + L-Glu + L-Cys -> ADP + phosphate + gamma-L-Glu-L-Cys [Hell 1990]
Localisation in Spinacia oleracea: chloroplast [Hell 1990]; cytoplasm [Hell 1990]

Protein in Peromyscus maniculatus: studied in [Wu 2009]
Activators (+) in Peromyscus maniculatus: carbon tetrachloride (a single dose of 1589 mg/kg body weight of carbon tetrachloride causes changes in CGL activity and glutathione content in multiple organs of deer mice. Hepatic GCL activity and GSH content are depleted substantially, renal GCL activity increases. Blood, brain and heart GCL activities increase, whereas GSH contents decrease significantly) [Wu 2009]
Inhibitors (-) in Peromyscus maniculatus: carbon tetrachloride (a single dose of 1589 mg/kg body weight of carbon tetrachloride causes changes in CGL activity and glutathione content in multiple organs of deer mice. Hepatic GCL activity and GSH content are depleted substantially, renal GCL activity increases. Blood, brain and heart GCL activities increase, whereas GSH contents decrease significantly) [Wu 2009]; Pb2+ (in deer mice exposed to Pb, or Pb together with Cu and Zn via drinking water for 4 weeks. GCL activities are not significantly affected by treatments. Metal-contaminated soils do not lead to significant effects in pups via lactation, 50-day exposure alters glutathione content marginally, while 100-day exposure results in marked GCL activity depletion. After 100-day exposure, GCL activities of the medium soil-, high soil- and Pb-treated deer mice are only 53%, 40% and 46% of the control, respectively) [Wu 2009]

Protein in Haloferax volcanii: gshA (D4GZN2) [Malki 2009]
Function in Haloferax volcanii: physiological function (in a strain lacking GshA activity, diamide, a thiol-specific oxidant, significantly inhibits the growth of cells in comparison to those of the wild type. In contrast, 1.0 mM paraquat, 0.1 mM t-butyl hydroperoxide, 0.5 mM hydrogen peroxide, and 0.01 mM menadione have a much less pronounced effect on growth) [Malki 2009]
Expression in Haloferax volcanii: GshA gene when expressed in an Escherichia coli strain lacking functional GshA is able to restore synthesis of glutathione [Malki 2009]
Names used in Haloferax volcanii: GshA [Malki 2009]

Protein in Leishmania infantum: studied in [Mukherjee 2009]
Inhibitors (-) in Leishmania infantum: antimony (heterozygous mutants with one allele inactivated show a significant decreased survival in the presence of antimony) [Mukherjee 2009]; oxidative stress (heterozygous mutants with one allele inactivated are more susceptible to oxidative stresses in vitro as promastigotes and show decreased survival inside activated macrophages producing reactive oxygen or nitrogen species) [Mukherjee 2009]
Function in Leishmania infantum: physiological function (generation of GSH1 null mutants in Leishmania infantum. Removal of even a single wild-type allelic copy of GSH1 invariably leads to the generation of an extra copy of GSH1, maintaining two intact wild-type alleles. By first supplementing the parasites with a rescue plasmid, both a single and null chromosomal GSH1 mutant can be obtained. Parasites with one intact GSH1 chromosomal allele lose the rescuing plasmid but not the double knockout, when grown in the absence of antibiotic, indicating the essentiality of the GSH1 gene. Heterozygous mutants with one allele inactivated transcribe less GSH1 mRNA and synthesize less glutathione and trypanothione. These mutants are more susceptible to oxidative stresses in vitro as promastigotes and show decreased survival inside activated macrophages producing reactive oxygen or nitrogen species. These mutants show a significant decreased survival in the presence of antimony) [Mukherjee 2009]

Protein in Phragmites australis: studied in [Zhao 2009]
Cloning in Phragmites australis: expression in Agrostis palustris [Zhao 2009]
Application in Phragmites australis: agriculture (expression of GCS via agroinfection in the heavy metal intolerant grass Agrostis palustris. GCS and phytochelatin synthase are up-regulated in the transgenic lines. All the transgenic lines accumulate more Cd2+ and phytochelatins than the wild-type line, and three of five lines grow more effectively than the wild-type after either five or 21 days of Cd2+ stress. Variation among the transgenics is observed for the distribution of Cd2+ in the root, shoot and leaf. The malondialdehyde content of all the transgenic lines is lower than that of the wild type under Cd2+ treatment, while the activity of both superoxide dismutase and peroxidase present in the transgenic lines increases markedly 24 h after Cd2+ stress, and then rapidly declines) [Zhao 2009]; agriculture (transformation of GCS gene via agroinfection into the heavy metal intolerant grass Agrostis palustris results in upregulation of GCS and phytochelatin synthase in the transgenic lines. Transgenic lines accumulate more Cd2+ and phytochelatins than the wild-type line, and three of five lines grow more effectively than the wild-type after either five or 21 d of Cd2+ stress. Variation among the transgenics is observed for the distribution of Cd2+ in the root, shoot and leaf. The malondialdehyde content of all the transgenic lines is lower than that of the wild type under Cd2+ treatment, while the activity of both superoxide dismutase and peroxidase present in the transgenic lines increases markedly 24 h after Cd2+ stress, and then rapidly declines) [Zhao 2009]

Protein in Leuconostoc kimchii: gene gshA [Kim 2008]
Cloning in Leuconostoc kimchii: gene gshA, DNA and amino acid sequence determination and analysis, promoter determination, and expression analysis by S1 mapping [Kim 2008]
Names used in Leuconostoc kimchii: gamma-Glutamylcysteine synthetase [Kim 2008]

Protein in Leuconostoc mesenteroides: strain ATCC8293, gene gshA [Kim 2008]
Cloning in Leuconostoc mesenteroides: gene gshA, DNA and amino acid sequence determination and analysis, promoter determination, and expression analysis by S1 mapping [Kim 2008]
Names used in Leuconostoc mesenteroides: gamma-Glutamylcysteine synthetase [Kim 2008]

Protein in Pseudoalteromonas haloplanktis TAC 125: gshA (Q3IEB7) [Albino 2014]
Natural substrates and products in Pseudoalteromonas haloplanktis TAC 125: ATP + L-glutamate + L-cysteine -> ADP + phosphate + gamma-L-glutamyl-L-cysteine [Albino 2014]
Substrates and products in Pseudoalteromonas haloplanktis TAC 125: ATP + L-glutamate + 2-aminobutyrate -> ADP + phosphate + gamma-L-glutamyl-(2-aminobutyrate) (2-aminobutyrate can replace cysteine, although with a lower activity) [Albino 2014]

Protein in Bacterium cadaveris / Klebsiella aerogenes / Proteus vulgaris / Pseudomonas aeruginosa / Pseudomonas fluorescens / Pseudomonas schuylkilliensis: studied in [Kumagai 1982]
Substrates and products in Bacterium cadaveris / Klebsiella aerogenes / Proteus vulgaris / Pseudomonas aeruginosa / Pseudomonas fluorescens / Pseudomonas schuylkilliensis: ATP + L-Glu + L-Cys -> ADP + phosphate + gamma-L-Glu-L-Cys [Kumagai 1982]

Protein in Triticum aestivum: studied in [Hell 1990]
Substrates and products in Triticum aestivum: ATP + L-Glu + L-Cys -> ADP + phosphate + gamma-L-Glu-L-Cys [Hell 1990]

Protein in Leishmania donovani: studied in [Henriquez 2010]
Application in Leishmania donovani: medicine (study on recombinant Leishmania donovani gammaglutamyl cysteine synthetase protein alone or incorporated into a non-ionic surfactant vesicle delivery system to protect against Leishmania donovani infection in a BALB/c mouse model. Immunization with gammaglutamyl cysteine synthetase alone or gammaglutamyl cysteine synthetase-NIV induces specific IgG1 and IgG2a antibodies compared to controls, with gammaglutamyl cysteine synthetase-NIV inducing significantly higher titers of both antibody classes. Both formulations induce similar increases in splenocyte IFN-gamma production following ex vivo antigen stimulation with gammaglutamyl cysteine synthetase compared with cells from control mice. Similar levels of protection against infection are induced by gammaglutamyl cysteine synthetase alone and gammaglutamyl cysteine synthetase-NIV, based on their ability to suppress liver parasite burdens compared to control values) [Henriquez 2010]

Protein in Rattus norvegicus Sprague-Dawley: studied in [Sikalidis 2014]
Natural substrates and products in Rattus norvegicus Sprague-Dawley: ATP + L-glutamate + L-cysteine -> ADP + phosphate + L-glutamyl-L-cysteine [Sikalidis 2014]

Protein in Streptococcus agalactiae serogroup V ATCC BAA-611 / 2603 V/R: gshAB (Q8DXM9) [Jiang 2016]
Natural substrates and products in Streptococcus agalactiae serogroup V ATCC BAA-611 / 2603 V/R: ATP + L-glutamate + L-cysteine -> ADP + phosphate + gamma-L-glutamyl-L-cysteine [Jiang 2016]

Protein in Actinobacillus succinogenes ATCC 55618: gshAB (A6VQP8) [Yang 2016]
Natural substrates and products in Actinobacillus succinogenes ATCC 55618: ATP + L-glutamate + L-cysteine -> ADP + phosphate + gamma-L-glutamyl-L-cysteine [Yang 2016]

Protein in Rhodotorula diobovata MCCC 2A00023: A0A0U2SCI4 [Kong 2017]
Natural substrates and products in Rhodotorula diobovata MCCC 2A00023: ATP + L-glutamate + L-cysteine -> ADP + phosphate + gamma-L-glutamyl-L-cysteine [Kong 2017]

References:
[Watanabe 1986] Watanabe, K.; Murata, K.; Kimura, A. Purification and characterization of gamma-glutamylcysteine synthetase of Escherichia coli B (1986), Agric. Biol. Chem., 50, 1925-1930.
[Kumagai 1982] Kumagai, H.; Nakayama, R.; Tochikura, T. gamma-Glutamylcysteine synthetase from Proteus mirabilis (1982), Agric. Biol. Chem., 46, 1301-1309.
[Murata 1982] Murata, K.; Kimura, A. Cloning of a gene responsible for the biosynthesis of glutathione in Escherichia coli B (1982), Appl. Environ. Microbiol., 44, 1444-1448.
[Davis 1973] Davis, J.S.; Balinsky, J.B.; Harington, J.S.; Shepherd, J.B. Assay, purification, properties and mechanism of action of gamma-glutamylcysteine synthetase from the liver of the rat and Xenopus laevis (1973), Biochem. J., 133, 667-678.
[Inoue 1993] Inoue, Y.; Iba, Y.; Yano, H.; Murata, K.; Kimura, A. Functional analysis of the gamma-glutamylcysteine synthetase of Escherichia coli B: effect of substitution of His-150 to Ala (1993), Appl. Microbiol. Biotechnol., 38, 473-477.
[Mutoh 1995] Mutoh, N.; Nakagawa, C.W.; Hayashi, Y. Molecular cloning and nucleotide sequencing of the gamma-glutamylcysteine synthetase gene of the fission yeast Schizosaccharomyces pombe (1995), J. Biochem., 117, 283-288.
[Hell 1990] Hell, R.; Bergmann, L. gamma-Glutamylcysteine synthetase in higher plants: catalytic properties and subcellular localization (1990), Planta, 180, 603-612.
[Hibi 2002] Hibi, T.; Hisada, H.; Nakatsu, T.; Kato, H.; Oda, J. Escherichia coli B gamma-glutamylcysteine synthetase: modification, purification, crystallization and preliminary crystallographic analysis (2002), Acta Crystallogr. Sect. D, 58, 316-318.
[Griffith 1999] Griffith, O.W.; Mulcahy, R.T. The enzymes of glutathione synthesis: gamma-glutamylcysteine synthetase (1999), Adv. Enzymol. Relat. Areas Mol. Biol., 73, 209-267.
[Kelly 2002] Kelly, B.S.; Antholine, W.E.; Griffith, O.W. Escherichia coli gamma-glutamylcysteine synthetase. Two active site metal ions affect substrate and inhibitor binding (2002), J. Biol. Chem., 277, 50-58.
[Gullner 2001] Gullner, G.; Komives, T.; Rennenberg, H. Enhanced tolerance of transgenic poplar plants overexpressing gamma-glutamylcysteine synthetase towards chloroacetanilide herbicides (2001), J. Exp. Bot., 52, 971-979.
[Hartmann 2004] Hartmann, T.; Honicke, P.; Wirtz, M.; Hell, R.; Rennenberg, H.; Kopriva, S. Regulation of sulphate assimilation by glutathione in poplars (Populus tremula x P. alba) of wild type and overexpressing gamma-glutamylcysteine synthetase in the cytosol (2004), J. Exp. Bot., 55, 837-845.
[Gomez 2004] Gomez, L.D.; Vanacker, H.; Buchner, P.; Noctor, G.; Foyer, C.H. Intercellular distribution of glutathione synthesis in maize leaves and its response to short-term chilling (2004), Plant Physiol., 134, 1662-1671.
[Parisy 2007] Parisy, V.; Poinssot, B.; Owsianowski, L.; Buchala, A.; Glazebrook, J.; Mauch, F. Identification of PAD2 as a gamma-glutamylcysteine synthetase highlights the importance of glutathione in disease resistance of Arabidopsis (2007), Plant J., 49, 159-172.
[Kim 2008] Kim, E.K.; Cha, C.J.; Cho, Y.J.; Cho, Y.B.; Roe, J.H. Synthesis of gamma-glutamylcysteine as a major low-molecular-weight thiol in lactic acid bacteria Leuconostoc spp (2008), Biochem. Biophys. Res. Commun., 369, 1047-1051.
[Sunagawa 2008] Sunagawa, S.; Choi, J.; Forman, H.J.; Medina, M. Hyperthermic stress-induced increase in the expression of glutamate-cysteine ligase and glutathione levels in the symbiotic sea anemone Aiptasia pallida (2008), Comp. Biochem. Physiol. B, 151, 133-138.
[Wu 2008] Wu, H.; White, C.C.; Isanhart, J.P.; McBride, T.J.; Kavanagh, T.J.; Hooper, M.J. Optimization and application of glutamate cysteine ligase measurement in wildlife species (2008), Ecotoxicol. Environ. Saf., 72, 572-578.
[Wu 2009] Wu, H.; McBride, T.J.; Isanhart, J.P.; Cox, S.B.; Hooper, M.J. Responses of glutamate cysteine ligase and glutathione to oxidants in deer mice (Peromyscus maniculatus) (2009), Ecotoxicol. Environ. Saf., 72, 1572-1578.
[Malki 2009] Malki, L.; Yanku, M.; Borovok, I.; Cohen, G.; Mevarech, M.; Aharonowitz, Y. Identification and characterization of gshA, a gene encoding the glutamate-cysteine ligase in the halophilic archaeon Haloferax volcanii (2009), J. Bacteriol., 191, 5196-5204.
[Mukherjee 2009] Mukherjee, A.; Roy, G.; Guimond, C.; Ouellette, M. The gamma-glutamylcysteine synthetase gene of Leishmania is essential and involved in response to oxidants (2009), Mol. Microbiol., 74, 914-927.
[Zhao 2009] Zhao, C.; Qiao, M.; Yu, Y.; Xia, G.; Xiang, F. The effect of the heterologous expression of Phragmites australis gamma-glutamylcysteine synthetase on the Cd accumulation of Agrostis palustris (2009), Plant Cell Environ., 33, 877-887.
[Li 2011] Li, W.; Li, Z.; Yang, J.; Ye, Q. Production of glutathione using a bifunctional enzyme encoded by gshF from Streptococcus thermophilus expressed in Escherichia coli (2011), J. Biotechnol., 154, 261-268.
[Henriquez 2010] Henriquez, F.L.; Campbell, S.A.; Roberts, C.W.; Mullen, A.B.; Burchmore, R.; Carter, K.C. Vaccination with recombinant Leishmania donovani gamma-glutamylcysteine synthetase fusion protein protects against L. donovani infection (2010), J. Parasitol., 96, 929-936.
[Sikalidis 2014] Sikalidis, A.K.; Mazor, K.M.; Lee, J.I.; Roman, H.B.; Hirschberger, L.L.; Stipanuk, M.H. Upregulation of capacity for glutathione synthesis in response to amino acid deprivation: regulation of glutamate-cysteine ligase subunits (2014), Amino Acids, 46, 1285-1296.
[Jiang 2016] Jiang, Y.; Tao, R.; Shen, Z.; Sun, L.; Zhu, F.; Yang, S. Enzymatic production of glutathione by bifunctional gamma-glutamylcysteine synthetase/glutathione synthetase coupled with in vitro acetate kinase-based ATP generation (2016), Appl. Biochem. Biotechnol., 180, 1446-1455 .
[Yang 2016] Yang, J.; Li, W.; Wang, D.; Wu, H.; Li, Z.; Ye, Q. Characterization of bifunctional L-glutathione synthetases from Actinobacillus pleuropneumoniae and Actinobacillus succinogenes for efficient glutathione biosynthesis (2016), Appl. Microbiol. Biotechnol., 100, 6279-6289 .
[Albino 2014] Albino, A.; De Angelis, A.; Marco, S.; Severino, V.; Chambery, A.; Di Maro, A.; Desiderio, D.; Raimo, G.; Masullo, M.; De Vendittis, E. The cold-adapted gamma-glutamyl-cysteine ligase from the psychrophile Pseudoalteromonas haloplanktis (2014), Biochimie, 104, 50-60 .
[Orellana 2017] Orellana, C.A.; Marcellin, E.; Gray, P.P.; Nielsen, L.K. Overexpression of the regulatory subunit of glutamate-cysteine ligase enhances monoclonal antibody production in CHO cells (2017), Biotechnol. Bioeng., 114, 1825-1836 .
[Wang 2016] Wang, D.; Wang, C.; Wu, H.; Li, Z.; Ye, Q. Glutathione production by recombinant Escherichia coli expressing bifunctional glutathione synthetase (2016), J. Ind. Microbiol. Biotechnol., 43, 45-53 .
[Kong 2017] Kong, M.; Wang, F.; Tian, L.; Tang, H.; Zhang, L. Functional identification of glutamate cysteine ligase and glutathione synthetase in the marine yeast Rhodosporidium diobovatum (2017), Naturwissenschaften, 105, doi: 10.1007/s00114-017-1520-2 .